glucosinolate biosynthesis from hexahomomethionine (MetaCyc pathway)

14 reactions in ModelSEED biochemistry, ordered through shared intermediates.

1. 2 NADPH + 2 O2 + 2 H+ + Hexahomomethionine => 3 H2O + 2 NADP + CO2 + 9-Methylthiononanaldoxime
  hexahomomethionine,NADPH:oxygen oxidoreductase (N-hydroxylating, decarboxylating), rxn14161; EC 1.14.13.-
2. O2 + 9-Methylthiononanaldoxime + Reduced flavin <=> H2O + H+ + Flavin + 9-methylthiononanonitrile oxide
  unnamed reaction, rxn40952
3. NADPH + H+ + 9-methylthiononanonitrile oxide => H2O + NADP + 9-Methylthiononanaldoxime
  RXN-11419.c, rxn21806
4. 2 O2 + Hexahomomethionine + 2 Reduced flavin <=> 3 H2O + CO2 + 2 H+ + 2 Flavin + 9-Methylthiononanaldoxime
  unnamed reaction, rxn43025
5. GSH + 9-methylthiononanonitrile oxide => H2O + 9-methylthiononylhydroximoyl-glutathione
  RXN-11427.c, rxn21816
6. H2O + 9-methylthiononylhydroximoyl-glutathione <=> L-Glutamate + 9-methylthiononylhydroximoyl-cysteinylglycine
  RXN-11435.c, rxn21824; dG'0 -3.6 +/- 0.7 kcal/mol (eQuilibrator)
7. H2O + 9-methylthiononylhydroximoyl-cysteinylglycine <=> H+ + L-Serylglycine + 9-methylthiononylhydroximate
  RXN-11443.c, rxn21833
8. 9-methylthiononylhydroximate + UDP-GLUCOSE => UDP + 8-methylthiooctyldesulfoglucosinolate
  RXNQT-4328.c, rxn27054; EC 2.4.1.195
9. 3-phosphoadenylylsulfate + 8-methylthiooctyldesulfoglucosinolate <=> Adenosine 3-5-bisphosphate + H+ + 8-Methylthiooctyl glucosinolate
  RXNQT-4333.c, rxn27059; EC 2.8.2.-
10. 8-Methylthiooctyl glucosinolate <=> Glucohirsutin
  RXNQT-4338.c, rxn27064
11. H2O + S-9-methylthiononylhydroximoyl-L-cysteine => NH3 + Pyruvate + H+ + 9-methylthiononylhydroximate
  RXNQT-4323.c, rxn27045; EC 4.4.1.-
12. UDP-glucose + 9-methylthiononylhydroximate => UDP + 8-methylthiooctyldesulfoglucosinolate
  RXNQT-4328.c.metaexp.CPD-12575, rxn37543; EC 2.4.1.195
13. NADPH + O2 + H+ + 8-Methylthiooctyl glucosinolate => H2O + NADP + Glucohirsutin
  unnamed reaction, rxn44557
14. H2O + 9-methylthiononylhydroximoyl-cysteinylglycine <=> Glycine + S-9-methylthiononylhydroximoyl-L-cysteine
  unnamed reaction, rxn47415; dG'0 -2.4 +/- 0.6 kcal/mol (eQuilibrator)

Classes: Glucosinolate Biosynthesis; Nitrogen-Containing Glucoside Biosynthesis; Nitrogen-Containing Secondary Compound Biosynthesis; Secondary Metabolite Biosynthesis